Pathway: XMP biosynthesis via salvage pathway
Organism: Streptococcus pyogenes serotype M4 (strain MGAS10750)

Class: Purine metabolism

Sub-pathway: XMP from xanthine
Step 1 of 1: Xanthine phosphoribosyltransferase, gene xpt (MGAS10750_Spy1007), UniProt Q1J6M6, EC 2.4.2.22
  XMP + diphosphate = xanthine + 5-phospho-alpha-D-ribose 1-diphosphate [RHEA:10800]
  Location: Cytoplasm
  Evidence for the pathway: by sequence model
